Reversible Platelet Integrin AIIbB3 Activation and Thrombus Instability
Reversible Platelet Integrin αIIbβ3 Activation and Thrombus Instability. Jinmi Zou, et al. Int J Mol Sci. 2022 Oct;23(20):12512. PMC9604507, F1

Key signaling pathways in platelets linked to (reversible) integrin activation αIIbβ3 and platelet aggregation. For explanations, see text. In short, the IP receptor for prostacyclin inhibits platelets via adenylyl cyclase (AC), while gaseous nitric oxide inhibits platelets via guanylate cyclase (GC); the formed cAMP and cGMP activate protein kinase A (PKA) and protein kinase G (PKG), respectively. As platelet adhesion receptors, integrin and GPIb-V-IX interact with fibrinogen, fibrin and von Willebrand factor (VWF). The purinoceptors P2Y12 and P2Y1 operate after autocrine release of ADP; P2Y12 acts via the G protein Giα, inhibiting AC but stimulating phosphoinositide 3-kinase (PI3K). On the other hand, P2Y1 signals via Gqα which stimulates phospholipase C (PLC), causing Ca2+ release and activation of protein kinase C (PKC). As a strong platelet agonist, thrombin also activates Gqα-coupled receptors, namely PAR1 and PAR4. The collagen receptor GPVI activates a protein tyrosine kinase pathway involving Syk and Btk, leading to downstream activation of PLC and PI3K isoforms, the latter stimulating Akt protein kinase. The signaling toward activation of αIIbβ3 furthermore involves the small GTPase-regulating proteins CalDAG-GEFI (calcium and diacylglycerol regulated guanine nucleotide exchange factor I), Ras3a and Rap1b. The cytoskeleton-linked signaling is completed by kindlin and talin isoforms. Black arrows show relative strength of pathways to integrin activation; red arrows connected to blue-boxed proteins represent inhibitory pathways.

Possible Homo sapiens genes, matched automatically to the figure's text: VWF, GC, VASP, RAP1B, SYK, BTK, SNAR-E
Possible Mus musculus genes, matched automatically to the figure's text: Vwf, ac, Gc, Vasp, Rap1b, Syk, Btk, Par1
